pentalenolactone F synthase
KEGG ortholog K18057
Symbol: pntD, penD, ptlD
EC: 1.14.11.36

## Reactions catalysed
* Pentalenolactone D + 2 2-Oxoglutarate + 2 Oxygen <=> Pentalenolactone F + 2 Succinate + 2 CO2 + H2O (R10145)

## Pathways
* Biosynthesis of various antibiotics (map00998)
* Metabolic pathways (map01100)
* Biosynthesis of secondary metabolites (map01110)

## Modules
* Pentalenolactone biosynthesis, farnesyl-PP => pentalenolactone (M00819)

## Functional classification
* Enzymes > 1. Oxidoreductases > 1.14  Acting on paired donors, with incorporation or reduction of molecular oxygen > 1.14.11  With 2-oxoglutarate as one donor, and incorporation of one atom of oxygen into each donor > 1.14.11.36  pentalenolactone F synthase

## Cross-references
* COG: COG2175

## References
* Seo MJ et al. Genome mining in Streptomyces. Elucidation of the role of Baeyer-Villiger monooxygenases and non-heme iron-dependent dehydrogenase/oxygenases in the final steps of the biosynthesis of pentalenolactone and neopentalenolactone. Biochemistry 50:1739-54 (2011) doi:10.1021/bi1019786
